A biosynthetic gene cluster
Organism: Streptomyces lavendulae (NCBI taxon 1914)
Biosynthetic class: other, aminocoumarin
Locus: AF127374.2. Evidence linking the locus to the compound: Knock-out studies
Annotation: completeness complete, quality questionable, entry retired (validation failed).

Genes, in cluster order
- AAD28446.1: unknown. predicted role: biosynthetic, additional; domain order PKS_ER
- AAD28447.1: LinA-like
- AAD28448.1: cytochrome P450 hydroxylase. predicted role: biosynthetic, additional; domains p450
- AAD28449.1: cytochrome P450 hydroxylase. predicted role: biosynthetic, additional; domains p450
- AAD28450.1: unknown. predicted role: biosynthetic, additional
- AAD28451.1: unknown. predicted role: regulatory
- mitT (AAD28452.1): MitT. predicted role: biosynthetic, additional; domains ThiF
- mitS (AAD28453.1): MitS. predicted role: other
- mitR (AAD28454.1): MitR. predicted role: biosynthetic, additional
- mitQ (AAD28455.1): MitQ
- mitP (AAD28456.1): MitP. predicted role: biosynthetic, additional; domains DHQ_synthase
- mitO (AAD28457.1): MitO
- mitN (AAD28458.1): MitN. predicted role: biosynthetic, additional; domain order oMT
- mitM (AAD28459.1): MitM. predicted role: biosynthetic, additional; domain order oMT
- mitL (AAD28460.1): MitL. predicted role: biosynthetic, additional
- mitK (AAD28461.1): MitK. predicted role: biosynthetic, additional
- mitJ (AAD28462.1): MitJ. predicted role: biosynthetic, additional
- mitI (AAD28463.1): MitI
- mitH (AAD28464.1): MitH. predicted role: other
- mitG (AAD28465.1): MitG. predicted role: biosynthetic, additional
- mitF (AAD32718.1): MitF. predicted role: biosynthetic, additional; domain order PKS_KR
- mitE (AAD32719.1): MitE. predicted role: biosynthetic; domain order AMP-binding
- mitD (AAD32720.1): MitD
- mitC (AAD32721.1): MitC. predicted role: biosynthetic, additional; domains PIG-L
- mitB (AAD32722.1): MitB. predicted role: biosynthetic, additional; domains Glycos_transf_2
- mitA (AAD32723.1): MitA. predicted role: biosynthetic, additional; domain order Aminotran_1_2
- mmcA (AAD32724.1): MmcA
- mmcB (AAD32725.1): MmcB. predicted role: biosynthetic, additional; domain order PP-binding
- mmcC (AAD32726.1): MmcC
- mmcD (AAD32727.1): MmcD. predicted role: biosynthetic, additional; domains PF04055
- mmcE (AAD32728.1): MmcE. predicted role: biosynthetic, additional; domain order PP-binding
- mmcF (AAD32729.1): MmcF
- mmcG (AAD32730.1): MmcG
- mmcH (AAD32731.1): MmcH. predicted role: biosynthetic, additional; domains PhyH
- mmcI (AAD32732.1): MmcI. predicted role: biosynthetic, additional
- mmcJ (AAD32733.1): MmcJ. predicted role: biosynthetic, additional
- mmcK (AAD32734.1): MmcK
- mmcL (AAD32735.1): MmcL. predicted role: biosynthetic, additional
- mmcM (AAD32736.1): MmcM. predicted role: biosynthetic, additional
- mmcN (AAD32737.1): MmcN. predicted role: biosynthetic, additional; domains p450
- mmcO (AAD32738.1): MmcO
- mrd (AAD32739.1): Mrd
- mmcP (AAD32740.1): MmcP
- mmcQ (AAD32741.1): MmcQ. predicted role: other
- mmcR (AAD32742.2): MmcR. predicted role: biosynthetic, additional
- mmcS (AAD32743.1): MmcS. predicted role: biosynthetic, additional; domains Carbam_trans_N
- mmcT (AAD32744.1): MmcT. predicted role: biosynthetic, additional
- mmcU (AAD32745.1): MmcU
- mmcV (AAD32746.1): MmcV
- mct (AAD32747.1): Mct. predicted role: transport
- mmcW (AAD32748.1): MmcW. predicted role: regulatory
- mmcX (AAD32749.1): MmcX
- mmcY (AAD32750.1): MmcY
- AAD32751.1: unknown
- AAD32752.1: unknown
- mmcR (Q9X5T6.2): S-adenosylmethionine dependent 7-O-methyltransferase

Enzyme order: mitP -> mmcF -> mitA => 3-amino-5-hydroxybenzoic acid (Nc1cc(O)cc(C(=O)O)c1) [PMID 10099135]

References: PMID 10099135, PMID 12437330

This cluster makes mitomycin (MIBiG BGC0000915).

Compounds
- mitomycin: C15H18N4O5, 334.1277 Da; moieties D-glucosamine, 3-Amino-5-hydroxybenzoic acid; SMILES CC1=C(C(=O)C2=C(C1=O)N3C[C@H]4[C@@H]([C@@]3([C@@H]2COC(=O)N)OC)N4)N; bioactivity: cytotoxic at 0.8 micromolar; database ids npatlas:NPA020531